Organism: Metallosphaera sedula (strain ATCC 51363 / DSM 5348 / JCM 9185 / NBRC 15509 / TH2)

Sub-pathway: heme O from protoheme
Step 1 of 1: Protoheme IX farnesyltransferase, gene ctaB (Msed_2002), UniProt A4YI90, EC 2.5.1.141
  heme b + (2E,6E)-farnesyl diphosphate + H2O = Fe(II)-heme o + diphosphate [RHEA:28070]
  Location: Cell membrane; Multi-pass membrane protein
  Evidence for the pathway: by sequence model

Pathway: heme O biosynthesis (porphyrin-containing compound metabolism) in Metallosphaera sedula (strain ATCC 51363 / DSM 5348 / JCM 9185 / NBRC 15509 / TH2).
